Organisms with evidence: Rhodospirillum rubrum, Klebsiella pneumoniae, Arabidopsis thaliana, Escherichia coli ATCC 25922, Thermus thermophilus HB8
Source: MetaCyc
The source copy stores no step order; order and directions below are inferred from shared metabolites.

Reactions in order:
1. S-methyl-5-thio-α-D-ribose 1-phosphate <=> 5-(methylsulfanyl)-ribulose 1-phosphate (EC 5.3.1.23)
   enzyme: methylthioribose-1-phosphate isomerase [Rhodospirillum rubrum], encoded by mtnA (Rru_A0360)
   enzyme: 5-methylthioribose-1-phosphate isomerase [Klebsiella pneumoniae], encoded by mtnA (KPK_3949)
   enzyme: 5-methylthioribose-1-phosphate isomerase, gene not recorded
   enzyme: 5-methylthioribose-1-phosphate isomerase [Arabidopsis thaliana], encoded by MTI1
   enzyme: 5-methylthioribose-1-phosphate isomerase [Escherichia coli ATCC 25922], encoded by mtnA (J7QBE0)
2. 5-(methylsulfanyl)-ribulose 1-phosphate => glycerone phosphate + (2-methylsulfanyl)acetaldehyde (EC 4.1.2.62)
   enzyme: 5-(methyltsulfanyl)ribulose-1-phosphate aldolase [Escherichia coli ATCC 25922], encoded by ald2 (J7RCN0)
   enzyme: 5-(methyltsulfanyl)ribulose-1-phosphate aldolase [Rhodospirillum rubrum], encoded by ald2 (Rru_A0359)
3. (2-methylsulfanyl)acetaldehyde + NADH + H+ => methylmercaptoethanol + NAD+ (EC 1.1.1.-)
   no enzyme is linked to this step in the database
4. methylmercaptoethanol + 2 reduced ferredoxin [iron-sulfur] cluster + 2 H+ => ethene + methanethiol + H2O + 2 oxidized ferredoxin [iron-sulfur] cluster (EC 1.18.98.M1)
   enzyme: (2-methylsulfanyl)ethanol reductase, gene not recorded
5. O-acetyl-L-homoserine + methanethiol => L-methionine + acetate + H+ (EC 2.5.1.49)
   enzyme: O-acetylhomoserine aminocarboxypropyltransferase [Rhodospirillum rubrum], encoded by oah (Q2RWB7)
   enzyme: O-acetyl-L-homoserine sulfhydrylase [Thermus thermophilus], encoded by oah1 (TTHA0760); cofactors: pyridoxal 5'-phosphate; inhibited by L-methionine

Genes (5): mtnA, MTI1, ald2, oah, oah1

The pathway described above is: S-methyl-5-thio-α-D-ribose 1-phosphate degradation III

Identifier: PWY-8132
Synonyms: S-methyl-5-thio-α-D-ribose 1-phosphate degradation III; dihydroxyacetone phosphate-ethylene shunt
Pathway class: S-methyl-5-thio-α-D-ribose 1-phosphate Degradation
Expected taxonomic range: Bacteria
Key reactions: 5-(methyltsulfanyl)ribulose-1-phosphate aldolase
